Pathway figure: Pro- and anti-tumor potential of microorganisms
Paper: Microbiome and cancer: from mechanistic implications in disease progression and treatment to development of novel antitumoral strategies. Marian Constantin, et al. Front Immunol. 2024;15(NA). PMC11074409, F1

Caption: Pro- and anti-tumor potential of microorganisms. The anti-tumor effect of bacteria occurs through stimulating inflammasome signaling pathways and by stimulating T lymphocyte proliferation and TNF alpha production, and by bacteriocins, mainly directed against other bacterial competitors, may exhibit oncolytic activity. Viruses stimulate carcinogenesis, with some having oncolytic activity (such as picornavirus ECHO-7). Bacteria and viruses can be used as vectors for the delivery of antitumor molecules. Fungi and animal parasites mainly induce inflammation. In addition, fungi contribute to the formation of bacterial biofilms, colonize tissues with bacteria and protect them against the immune system while synthesizing pro-tumor metabolites such as acetaldehyde, and parasites induce inflammation due to oxidative stress and mechanical damage to tissues
